Physiological and pathological roles of protein kinase A in the heart
Physiological and pathological roles of protein kinase A in the heart. Yuening Liu, et al. Cardiovasc Res. 2022 Feb;118(2):386-398. PMC8803072, F1

PKA signalling pathway. The canonical cAMP-dependent PKA pathway is initiated by catecholamines, which stimulate β-adrenergic receptor (β-AR) to induce adenylyl cyclase (AC)-mediated cAMP synthesis. The second messenger cAMP then binds the PKA regulatory (PKA-R) subunits, leading to release of the PKA catalytic (PKA-C) subunits and subsequent kinase activation. The non-canonical pathways of PKA activation are cAMP-independent. For example, oxidative stress or TGF-β induces PKA activation through blocking PKA-R-mediated sequestration of PKA-C, whereas ET-1, Ang II, LPS, or IL-1 derepresses I-κB-mediated inhibition of PKA-C. On the other hand, cAMP also exerts its biological functions through direct binding with other effectors beyond PKA, including Epac, PRKX, PRKY, CNG ion channels, HCN ion channels, and POPDC proteins. Ang II, angiotensin II; cAMP, 3',5'-cyclic adenosine monophosphate; CNG, cyclic nucleotide-gated; Epac, exchange protein directly activated by cAMP; ET-1, endothelin-1; HCN, hyperpolarization-activated cyclic nucleotide-gated; I-κB, inhibitor of κB; IL-1, interleukin-1; LPS, lipopolysaccharides; PKA, cAMP-dependent protein kinase, or protein kinase A; PDE, cyclic nucleotide phosphodiesterase; PKI, a PKA inhibitor; POPDC, popeye domain containing; PRKX/Y, protein kinase X/Y-linked; TGF-β, transforming growth factor-β. Arrows indicate activation; bar-headed lines indicate inhibition.

Automatic matches of the figure's words to Homo sapiens gene names (unchecked): ANGPT2, VPS51, TGFB1, TGFB2, TGFB3, EDN1, IRF6, IL1B, PKIA, PKIB, PKIG, PRKAR1A, PRKAR1B, PRKAR2A, PRKAR2B, PRKACA, PRKACB, PRKACG, SMAD1, SMAD4, SMAD5, SMAD6, SMAD7, SMAD9, SMAD2, SMAD3, RAPGEF3, RAPGEF4, ADRB2, NR1H4, BFAR, ADCY1, ADCY2, ADCY3, ADCY4, ADCY5, ADCY6, ADCY7, ADCY8, ADCY9, ADCY10, PRKX, PRKY, ALDH7A1, PDE2A, PDE9A, PDE10A, PDE11A, PDE1A, PDE1B, PDE1C, PDE3A, PDE3B, PDE4A, PDE4B, PDE4C, PDE4D, PDE6A, PDE6B, PDE6C, PDE7A, PDE7B, PDE8A, PDE8B, CNGA1, CNGA2, CNGA3, CNGA4, CNGB1, CNGB3, HCN1, HCN2, HCN3, HCN4, MALAT1
